Targeting the EGFR signaling pathway in cancer therapy
Targeting the EGFR signaling pathway in cancer therapy. Parthasarathy Seshacharyulu, et al. Expert Opin Ther Targets. ;16(1):15-31. PMC3291787, F1a

EGFR family members share a common domain arrangement comprised of a cysteine-rich extracellular domain, a transmembrane domain and an intracellular tyrosine kinase domain with several phosphorylation sites. The extracellular domains are subdivided and numbered as I-IV. Numerous phosphorylation sites were mentioned in cytoplasmic domain of EGFR. Monoclonal antibodies target the extracellular domain III. The small molecule tyrosine kinase inhibitors bind with the ATP binding pockets in the tyrosine kinase domain. Several deletion mutations occur in the EGFR such as EGFRvI (AAΔ1–541), EGFRvIII (AAΔ6–273), EGFRvII (AAΔ521–603), EGFRvIV (AAΔ959–1053) and EGFRvV (AAΔ959–1186). Additionally, several point mutations occur in TK domain of EGFR. Furthermore, the details of EGFR mutations were discussed by Kuan et al.2001 []. (AAΔ amino acid deletion).
